Compound: 3-Methoxyapigenin
KEGG compound C05902
Also called: 3-O-Methylkaempferol

## Properties
- Formula: C16H12O6
- Exact mass: 300.0634
- Mol weight: 300.26

## Reactions
- S-Adenosyl-L-methionine + Kaempferol <=> S-Adenosyl-L-homocysteine + 3-Methoxyapigenin (R05035, EC 2.1.1.76)

## Classification
- Lipids > PK  Polyketides > PK12 Flavonoids > PK1211 Flavones and Flavonols
- Phytochemical compounds > Flavonoids > Flavonoids > Flavonols

## Cross-references
- PubChem: 8190
- ChEBI: 1579
- LIPIDMAPS: LMPK12112688
- KNApSAcK: C00001062
- J-GLOBAL: J94.493I
